MNXR180018: glycosyl transferase family 1 protein

Reaction: GDP (MNXM1103285) + (GlcNAc)2(Man)1(PP-Dol)1 (MNXM174081) = GDP-alpha-D-mannose (MNXM1104188) + G00002 (MNXM512168)
Not balanced or not checked.
EC numbers: 2.4.1.142 (chitobiosyldiphosphodolichol beta-mannosyltransferase)

The same reaction in each source database:
- ModelSEED rxn31712 (glycosyl transferase family 1 protein; R05972N_c): GDP-mannose + G00002 = GDP + (GlcNAc)2(Man)1(PP-Dol)1
